guanylin
Homo sapiens, Comparative Toxicogenomics Database, MeSH C072685

Guanylin binds to protein:
- NPR3 (PMID 11889121)

Interactions in context:
- Barium inhibits the reaction [NPR3 protein affects the reaction [guanylin affects the transport of Potassium]] (PMID 11889121)
- NPR3 protein affects the reaction [guanylin affects the transport of Potassium] (PMID 11889121)
